EC 4.4.1.2: homocysteine desulfhydrase

Other names: homocysteine desulfurase
Class: Lyases (EC 4.-.-.-) > Carbon-sulfur lyases (EC 4.4.-.-) > Carbon-sulfur lyases (EC 4.4.1.-)
Reaction catalysed:
- L-homocysteine + H2O = 2-oxobutanoate + hydrogen sulfide + NH4(+) + H(+)
Rhea reactions: L-homocysteine + H2O = 2-oxobutanoate + hydrogen sulfide + NH4(+) + H(+) (RHEA:14501)
Comments:
- The enzyme cleaves a carbon-sulfur bond, releasing hydrogen sulfide and an unstable enamine product that tautomerizes to an imine form, which undergoes a hydrolytic deamination to form 2-oxobutanoate and ammonia.
- The latter reaction, which can occur spontaneously, can also be catalyzed by EC 3.5.99.10.
Cofactors recorded on its proteins: pyridoxal 5'-phosphate (15)
Pathways recorded on its proteins:
- Amino-acid biosynthesis; L-cysteine biosynthesis; L-cysteine from L-homocysteine and L-serine (6)

Swiss-Prot proteins (15 in 15 organisms):
- Bacillus subtilis (strain 168): mccB (O05394)
- Brevibacterium aurantiacum: BAUR9175_03070 (A0A2H1K3G9)
- Brevibacterium picturae (Brevibacterium sandarakinum): SAMN04489751_4033 (A0A1H1YBL2)
- Dictyostelium discoideum (Social amoeba): cysA (Q55DV9)
- Fusobacterium nucleatum subsp. nucleatum (strain ATCC 25586 / DSM 15643 / BCRC 10681 / CIP 101130 / JCM 8532 / KCTC 2640 / LMG 13131 / VPI 4355): FN1419 (Q8RDT4)
- Fusobacterium nucleatum subsp. polymorphum (Fusobacterium polymorphum): mgl (Q8L0X4)
- Homo sapiens (Human): CTH (P32929)
- Macaca fascicularis (Crab-eating macaque) (Cynomolgus monkey): CTH (Q60HG7)
- Mus musculus (Mouse): Cth (Q8VCN5)
- Porphyromonas gingivalis (strain ATCC BAA-308 / W83): mgl (Q7MX71)
- Pseudomonas putida (Arthrobacter siderocapsulatus): mdeA (P13254)
- Rattus norvegicus (Rat): Cth (P18757)
- Streptomyces avermitilis (strain ATCC 31267 / DSM 46492 / JCM 5070 / NBRC 14893 / NCIMB 12804 / NRRL 8165 / MA-4680): mgl (Q826W3)
- Sus scrofa (Pig): CTH (Q19QT7)
- Treponema denticola (strain ATCC 35405 / DSM 14222 / CIP 103919 / JCM 8153 / KCTC 15104): megL (Q73KL7)
